Camk1 (calcium/calmodulin-dependent protein kinase I)
Mus musculus, PhosphoSitePlus kinase-substrate dataset

Notation: residue and position, then seven residues on each side, with modifiable residues in lower case

Substrates (4):
- Hdac7 (histone deacetylase 7): S479 RPLsRtQssPAAPVS (in vivo, human kinase); S344 RPLNRtRsEPLPPsA (in vivo, human kinase); S178 FPLRKTVsEPNLKLR (in vivo, human kinase)
- Cdkn1b (cyclin dependent kinase inhibitor 1B): T170 QNkRANRtEENVsDG (in vivo, human kinase); T197 KPGLRRQt_______ (in vivo, human kinase)
- Ppm1h (protein phosphatase 1H (PP2C domain containing)): S210 RTLTRAAsLrGGVGA (in vivo and in vitro)
- Rps19 (ribosomal protein S19): S59 WFYTRAAsTARHLYL in Ribosomal_S19e (in vivo, human kinase)
